MNXR183840: reaction in the MetaNetX namespace

Reaction: PltL-L-proline + AMP = ACP + (L-Prolyl)adenylate
Not balanced or not checked.
Compounds:
- PltL-L-proline (MNXM1091446; seedM:cpd36887), C19H34N4O9PS*2, charge 1, SMILES [*][NH2+][C@@H](COP(=O)([O-])OCC(C)(C)[C@@H](O)C(=O)NCCC(=O)NCCSC(=O)[C@@H]1CCC[NH2+]1)C([*])=O
- AMP (MNXM728294; chebi:456215), C10H12N5O7P, charge -2, SMILES NC1=NC=NC2=C1N=CN2[C@@H]1O[C@H](COP(=O)([O-])[O-])[C@@H](O)[C@H]1O
- ACP (MNXM740696; seedM:cpd11493)
- (L-Prolyl)adenylate (MNXM814648; keggC:C20656), C15H21N6O8P, charge 0, SMILES NC1=NC=NC2=C1N=CN2[C@@H]1O[C@H](COP(=O)(O)OC(=O)[C@@H]2CCCN2)[C@@H](O)[C@H]1O

The same reaction in each source database:
- ModelSEED rxn41072: ACP + (L-prolyl)adenylate = AMP + H+ + PltL-L-proline
